12alpha-Methylpregna-4,9(11)-diene-3,20-dione
KEGG compound C15190

Properties:
  Formula: C22H30O2
  Exact mass: 326.2246
  Mol weight: 326.4724

Cross-references:
  PubChem: 17396187
  ChEBI: 79707
  NIKKAJI: J2.790.333I
